(1'S,5'R)-hydroxyaverantin (cpd22585) in ModelSEED biochemistry

formula C20H20O8, charge 0, mass 388.0; SMILES C[C@@H](O)CCC[C@H](O)c1c(O)cc2c(c1O)C(=O)c1c(O)cc(O)cc1C2=O; InChIKey GGNDESPZSKTNHV-PELKAZGASA-N

Synonyms: (1'S,5'R)-5'-hydroxyaverantin; 2-[(1S,5R)-1,5-dihydroxyhexyl]-1,3,6,8-tetrahydroxy-9,10-anthraquinone

MetaCyc CPD-10165; ChEBI 71536

Formed in:
- NADPH + O2 + H+ + (1'S)-averantin => H2O + NADP + (1'S,5'R)-hydroxyaverantin (rxn25607)
- O2 + Reduced flavin + (1'S)-averantin <=> H2O + H+ + Flavin + (1'S,5'R)-hydroxyaverantin (rxn45521, EC 1.14.14.116)
- O2 + (1'S)-averantin + reduced [NADPH--hemoprotein reductase] <=> H2O + (1'S,5'R)-hydroxyaverantin + oxidized [NADPH--hemoprotein reductase] (rxn50409)
Consumed in:
- NAD + (1'S,5'R)-hydroxyaverantin <=> NADH + H+ + 5'-ketoaverantin (rxn25610, EC 1.1.1.352)